MNXR160216: Phospho-AI-2 isomerase

Reaction: 3-hydroxy-5-phosphonooxypentane-2,4-dione (MNXM1092878) = (4S)-4-hydroxy-5-phosphonooxypentane-2,3-dione (MNXM1092879)
Not balanced or not checked.
Compounds:
- 3-hydroxy-5-phosphonooxypentane-2,4-dione (MNXM1092878; biggM:dhptdd)
- (4S)-4-hydroxy-5-phosphonooxypentane-2,3-dione (MNXM1092879; biggM:dhptdp)

The same reaction in each source database:
- BiGG PAI2I (Phospho-AI-2 isomerase): 3-hydroxy-5-phosphonooxypentane-2,4-dione = (4S)-4-hydroxy-5-phosphonooxypentane-2,3-dione
